ZIC1: pathway-derived functional interactions
Reactome functional interaction network. Organism: Homo sapiens.

ZIC1 acts on and is inhibited (-) by [activation, inhibition] HDAC1.
ZIC1 is acted on by [expression control] CTBP2, TCF12, USF1.
ZIC1 is functionally linked, without direction, to [same reaction] PAX3, SNAI2, SOX9.